TBC1D3G (Homo sapiens): relations recorded in Comparative Toxicogenomics Database
Pathway Commons computed the links between genes from records about chemicals. Many just mean that two genes share a chemical or a treatment in the cited papers.

TBC1D3G has its expression controlled by TGFB1 [PMID 30165855].
TBC1D3G is affected by 17beta-estradiol [PMID 30165855]; Indeno[1,2,3-cd]pyrene [PMID 32251684]; N(alpha)-methyl-L-tryptophan [PMID 31054353]; aflatoxin B1 [PMID 30157460]; benzo[e]pyrene [PMID 30157460]; methapyrilene [PMID 30157460].